Organism: Pelobacter carbinolicus str. DSM 2380
Source: RegPrecise 3
Regulator type: RNA regulatory element
Size: 7 genes in 2 operons
Method: comparative genomics reconstruction; positions are relative to the first gene's start codon

Regulated operons:
- thiF-thiS-thiG-thiH-thiE. Element: AGATAGGCCCTGGGG... at -164 (score 71.1). Genes: thiF (Pcar_0611): Sulfur carrier protein adenylyltransferase ThiF; thiS (Pcar_0610): Thiamine biosynthesis protein ThiS; thiG (Pcar_0609): Thiazole synthase; thiH (Pcar_0608): Thiazole biosynthesis ThiH; thiE (Pcar_0607): Thiamine monophosphate synthase.
- thiED-thiC. Element: ATAACCGCTAGGGGC... at -169 (score 70.7). Genes: thiED (Pcar_2235): Thiamin-phosphate pyrophosphorylase (EC 2.5.1.3) / Phosphomethylpyrimidine kinase (EC 2.7.4.7); thiC (Pcar_2236): Thiamin biosynthesis protein ThiC.

Regulon: TPP regulon
Biological process: Thiamine biosynthesis
Effector: Thiamine pyrophosphate
Regulator family: RF00059
Regulog: TPP - Desulfuromonadales
